An enzyme

[Reaction]
* 2 S-adenosyl-L-methionine + adenine2085 in 23S rRNA = 2 S-adenosyl-L-homocysteine + N6-dimethyladenine2085 in 23S rRNA

[Reactions in KEGG]
* 2 S-Adenosyl-L-methionine + Adenine in rRNA <=> 2 S-Adenosyl-L-homocysteine + N6-Dimethyladenine in rRNA (R10716)

[Substrates]
* S-adenosyl-L-methionine; adenine2085 in 23S rRNA

[Products]
* S-adenosyl-L-homocysteine; N6-dimethyladenine2085 in 23S rRNA

This enzyme is 23S rRNA (adenine2085-N6)-dimethyltransferase.
EC 2.1.1.184
Class: Transferases > Transferring one-carbon groups > Methyltransferases
Systematic name: S-adenosyl-L-methionine:23S rRNA (adenine2085-N6)-dimethyltransferase
Also called: ErmC' methyltransferase; ermC methylase; ermC 23S rRNA methyltransferase; rRNA:m6A methyltransferase ErmC'; ErmC'; rRNA methyltransferase ErmC'

[Comment]
* ErmC is a methyltransferase that confers resistance to the macrolide-lincosamide-streptogramin B group of antibiotics by catalysing the methylation of 23S rRNA at adenine2085.

[Orthologs]
* 23S rRNA (adenine-N6)-dimethyltransferase (ermC, ermA, K00561)

[History]
* EC 2.1.1.184 created 1976 as EC 2.1.1.48, part transferred 2010 to EC 2.1.1.184

[References]
* Zhong P et al. Substrate requirements for ErmC' methyltransferase activity. J Bacteriol 177:4327-32 (1995) PMID:7543473
* Denoya C and Dubnau D. Mono- and dimethylating activities and kinetic studies of the ermC 23 S rRNA methyltransferase. J Biol Chem 264:2615-24 (1989) PMID:2492520
* Denoya CD and Dubnau D. Site and substrate specificity of the ermC 23S rRNA methyltransferase. J Bacteriol 169:3857-60 (1987) PMID:2440853
* Bussiere DE et al. Crystal structure of ErmC', an rRNA methyltransferase which mediates antibiotic resistance in bacteria. Biochemistry 37:7103-12 (1998) PMID:9585521
* Schluckebier G et al. The 2.2 A structure of the rRNA methyltransferase ErmC' and its complexes with cofactor and cofactor analogs: implications for the reaction mechanism. J Mol Biol 289:277-91 (1999) PMID:10366505
* Maravic G et al. Alanine-scanning mutagenesis of the predicted rRNA-binding domain of ErmC' redefines the substrate-binding site and suggests a model for protein-RNA interactions. Nucleic Acids Res 31:4941-9 (2003) PMID:12907737
